EC 2.7.1.105: 6-phosphofructo-2-kinase (BRENDA) (part 6 of 11)
Reaction: ATP + beta-D-fructose 6-phosphate = ADP + beta-D-fructose 2,6-bisphosphate

Specific activity (continued):
- 0.00295 µmol/min/mg (heart); Rattus norvegicus [Rider 1987b]
- 0.0076 µmol/min/mg; Rattus norvegicus [Van Schaftingen 1981a]
- 0.0104-0.0159 µmol/min/mg; Spinacia oleracea [Markham 2002]
- 0.011 µmol/min/mg (purified enzyme); Trypanosoma brucei [Chevalier 2005]
- 0.021 µmol/min/mg (liver); Rattus norvegicus [Rider 1987b]
- 0.04 µmol/min/mg; Bos taurus [Rider 1992]
- 0.042 µmol/min/mg; Bos taurus [Kountz 1985]
- 0.046 µmol/min/mg; Homo sapiens, Rattus norvegicus [Lange 1993]
- 0.055 µmol/min/mg (adult); Rattus norvegicus [Martín-Sanz 1992]
- 0.057 µmol/min/mg; Rattus norvegicus [Sakakibara 1984]
- 0.06 µmol/min/mg; Rattus norvegicus [Kountz 1985]
- 0.066 µmol/min/mg; Rattus norvegicus [Kitamura 1989]
- 0.068 µmol/min/mg; Sparus aurata [García de Frutos 1994]
- 0.075 µmol/min/mg; Bos taurus [Kitamura 1988]
- 0.08 µmol/min/mg (foetal); Rattus norvegicus [Martín-Sanz 1992]
- 0.092 µmol/min/mg; Bos taurus [Ventura 1992]
- 0.11 µmol/min/mg; Columba sp. [Van Schaftingen 1986]
- 0.142 µmol/min/mg; Homo sapiens [Sakakibara 1997b]
- 0.2 µmol/min/mg (recombinant purified HBP1 from Escherichia coli); Homo sapiens [Manes 2005]
- 0.277 µmol/min/mg (specific PFK-2 activity of the recombinant PFKFB3 protein determined by measurement of fructose 2,6-bisphosphate); Homo sapiens [Clem 2008]
- 0.55 µmol/min/mg; Saccharomyces cerevisiae [Francois 1988]
- 0.718 µmol/min/mg; Spinacia oleracea [Larondelle 1986]
- 1.3 µmol/min/mg; Saccharomyces cerevisiae [Bedri 1989]

Function:
- evolution (Pfkfb (6-phosphofructo-2-kinase/fructose-2,6-bisphosphatase) enzymes are bi-functional enzymes encoded by four different genes (pfkfb1, pfkfb2, pfkfb3, pfkfb4) in vertebrates, phylogenetic analysis of Pfkfb enzymes in vertebrates, overview); Xenopus laevis [Pegoraro 2013]
- malfunction (Akt inactivation blocks PFKFB2 phosphorylation and fructose 2,6-bisphosphate production); Homo sapiens, Rattus norvegicus [Novellasdemunt 2013]
- malfunction (Mb transgenic mice have reduced fructose 2,6-bisphosphate levels, due to cardiac expression of a transgene for a mutant, kinase deficient form of the enzyme 6-phosphofructo-2-kinase/fructose-2,6-bisphosphatase (PFK-2) which controls the level of fructose 2,6-bisphosphate. Mb hearts are markedly more sensitive to transverse aortic constriction-induced damage showing lower fractional shortening in Mb-TAC mice as well as larger left ventricular end diastolic and end systolic diameters. Cardiac hypertrophy and pulmonary congestion are more severe in Mb-transverse aortic constriction mice, Mb transgene exacerbates transverse aortic constriction-induced increases in cardiac hypertrophy and lung weight, detailed phenotype, overview); Mus musculus [Wang 2013]
- malfunction (PFKFB3 enzymes are activated in human cancers); Homo sapiens [Yalcin 2009]
- malfunction (PFKFB4 inhibition in H-460 cells reduces glycolytic flux to lactate and glutamate. PFKFB4 inhibition in H-460 cells increases apoptosis under normoxic and hypoxic conditions); Homo sapiens [Chesney 2014]
- malfunction (enzyme knockdown inhibits clonogenic growth and enhances paclitaxel sensitivity in ovarian and breast cancer cell lines with wild type TP53); Homo sapiens [Yang 2019]
- malfunction (knockdown of PFKFB3/iPFK2 in N-43/5 neurons causes a decrease in rates of glycolysis, which is accompanied by increased AMPK phosphorylation, increased AgRP mRNA levels and decreased CART mRNA levels. Overexpression of PFKFB3/iPFK2 in N-43/5 neurons causes an increase in glycolysis, which is accompanied by decreased AMPK phosphorylation and decreased AgRP mRNA levels and increased CART mRNA levels); Mus musculus [Li 2013]
- malfunction (knockdown of PFKFB4 in prostate cancer cells increases p62 and reactive oxygen species, but surprisingly increases autophagic flux. Addition of the reactive oxygen species scavenger N-acetyl cysteine prevents p62 accumulation in PFKFB4-depleted cells. PFKFB4 depletion acts upstream of ATG7 consistent with increased oxidative stress that induces autophagy and p62 upregulation); Homo sapiens [Strohecker 2015]
- malfunction (mutations in the phosphatase but not in the kinase domain of PFK-2/FBPase-2 alter sexual development and lead to suppression of the respiratory deficient DELTAcox phenotype); Podospora anserina [Sellem 2019]
- malfunction (siRNA silencing of endogenous PFKFB3 inhibits Cdk1 activity, which in turn stabilizes p27 protein levels causing cell cycle arrest at G1/S and increased apoptosis in HeLa cells. PFKFB3 inhibition completely suppresses cell proliferation and results in increased early and late apoptotic cells. PFKFB3 inhibition results in increased nuclear and cytoplasmic p27 protein but has no effect on p57 or p21. Blockade of cell cycle progression and stimulation of apoptosis by PFKFB3 inhibition is mediated by p27); Homo sapiens [Yalcin 2014]
- malfunction (silencing of PFKFB4 results in increased levels of Fru-2,6-P2 in prostate cancer cells, knockdown of PFKFB4 blocks prostate cancer cell growth and remarkably induced regression of prostate tumor xenografts); Homo sapiens [Ros 2013]
- metabolism (PFKFB3 has the highest kinase:phosphatase ratio (710:1) to shunt glucose toward glycolysis, whereas PFKFB4 has more fructose-2,6-bisphosphatase-2 activity (kinase:phosphatase ratio of 4.6:1), redirecting glucose toward the pentose phosphate pathway, providing reducing power for lipid biosynthesis and scavenging reactive oxygen species. Co-expression of PFKFB3 and PFKFB4 provides sufficient glucose metabolism to satisfy the bioenergetics demand and redox homeostasis requirements of cancer cells); Homo sapiens [Yi 2019]
- metabolism (PFKFB3 has the highest kinase:phosphatase ratio (710:1) to shunt glucose toward glycolysis, whereas PFKFB4 has more fructose-2,6-bisphosphatase-2 activity (kinase:phosphatase ratio of 4.6:1), redirecting glucose toward the pentose phosphate pathway, providing reducing power for lipid biosynthesis and scavenging reactive oxygen species. Co-expression of PFKFB3 and PFKFB4 provides sufficient glucose metabolism to satisfy the bioenergetics demand and redox homeostasis requirements of cancer cells. PFKFB4 acts as a protein kinase, regulates steroid receptor coactivator-3 activity and is involved in transcriptional regulation); Homo sapiens [Yi 2019]
- metabolism (cancer cells use control of PFKFB3 of the important glycolytic pathway to generate ATP); Homo sapiens [Brooke 2014]
- metabolism (enzyme PFKFB3 is an essential target of epidermal growth factor receptor signaling. PFKFB3 activation is required for glycolysis stimulation upon epidermal growth factor receptor activation. PFKFB3 has a key role in mediating glucose metabolism and survival of NSCLC cells in response to epidermal growth factor receptor signaling); Homo sapiens [Lypova 2019]
- metabolism (expression level of some PFKFB and PFK1 genes in normoxic and hypoxic conditions in glioma cells is mediated by ERN1 signaling system of endoplasmic reticulum stress. Effect of hypoxia on the expression of genes encoded different 6-phosphofructo-2-kinase/fructose-2,6-bisphosphatase (PFKFB1, PFKFB2, PFKFB3 and PFKFB4) and 6-phosphofructo-1-kinase (PFKL, PFKM and PFKP) as well as lactate dehydrogenase in glioma U-87 cells and its subline with suppressed function of ERN1 signaling enzyme, overview); Homo sapiens [Minchenko 2013]
- metabolism (expression level of some PFKFB and PFK1 genes in normoxic and hypoxic conditions in glioma cells is mediated by ERN1 signaling system of endoplasmic reticulum stress. Effect of hypoxia on the expression of genes encoded different 6-phosphofructo-2-kinase/fructose-2,6-bisphosphatase (PFKFB1, PFKFB2, PFKFB3 and PFKFB4) and 6-phosphofructo-1-kinase (PFKL, PFKM and PFKP) as well as lactate dehydrogenase in glioma U-87 cells and its subline with suppressed function of ERN1 signaling enzyme, overview. Increased expression of PFKFB3 and PFKFB4 under hypoxic conditions correlates with strong induction of PFKL expression in control glioma cells only); Homo sapiens [Minchenko 2013]
- metabolism (fructose 2,6-bisphosphate is an important metabolite for the dynamic regulation of glycolytic flux by allosterically activating the rate-limiting enzyme of glycolysis phosphofructokinase-1, fructose 2,6-bisphosphate is a powerful allosteric activator of phosphofructokinase 1, PFK-1); Homo sapiens [Ros 2013]
- metabolism (glucose causes decreased binding of glucokinase to glucokinase regulatory protein, GKRP, translocation from the nucleus and increased binding to 6-phosphofructo 2-kinase/fructose 2,6 bisphosphatase-2 (PFK2/FBPase2) in the cytoplasm, while glucagon causes dissociation of glucokinase from PFK2/FBPase2, concomitant with phosphorylation of PFK2/FBPase2 on Ser32, uptake of glucokinase into the nucleus and increased interaction with GKRP); Rattus norvegicus [Cullen 2014]
- metabolism (glycolytic enzyme is present as testis-specific isoforms, these isoforms are expressed specifically or predominantly in spermatogenic cells, often during the post-meiotic phase, and replace the ubiquitous isozymes that are also present in somatic cells); Rattus norvegicus [Gomez 2009]
- metabolism (moderate grade hyperammonemia activates lactate dehydrogenase-4 and 6-phosphofructo-2-kinase to support increased lactate turnover in the brain slices); Mus musculus [Mehrotra 2013]
- metabolism (re-feeding increases plasma levels of glucose and insulin and stimulates PFKFB3 expression. Glucose and insulin stimulate PFKFB3 expression, increase glycolysis, and decrease AMPK phosphorylation in clonal hypothalamic neurons); Mus musculus [Li 2013]
- metabolism (the enzyme binds and activates glucokinase); Homo sapiens [Langer 2019]
- metabolism (the family of 6-phosphofructo-2-kinase/fructose-2,6-bisphosphatases (PFKFB1-4) comprises well established regulators of glucose metabolism via their synthesis of fructose-2,6 bisphosphate, a potent allosteric activator of 6-phosphofructo-1-kinase. But PFKFB3 and fructose-2,6 bisphosphate function not only as regulators of Pfk-1 but also of Cdk1 activity, and therefore serve to couple glucose metabolism with cell proliferation and survival in transformed cells); Homo sapiens [Yalcin 2014]
- metabolism (upregulation of p62 and autophagy is a response to oxidative stress caused by PFKFB4. PFKFB4 is an autophagy regulator); Homo sapiens [Strohecker 2015]
- physiological function (6-phosphofructo-2-kinase/fructose-2,6-biphosphatase-2 regulates TP53-dependent paclitaxel sensitivity in ovarian and breast cancers); Homo sapiens [Yang 2019]
- physiological function (PFKFB3 has a role in nuclear signaling); Homo sapiens [Yalcin 2009]
- physiological function (PFKFB3 is overexpressed in human cancers, regulated by HIF-1alpha, Akt and PTEN, and required for the survival and growth of multiple cancer types. Role of PFKFB3 in regulating Cdk1- and p27-mediated G1/S blockade and apoptosis); Homo sapiens [Yalcin 2014]
- physiological function (enzyme PFKFB3 belongs to the family of 6-phosphofructo-2-kinase/fructose-2,6-bisphosphatases (PFKFBs) that controls the conversion of fructose-6-phosphate to and from fructose-2,6-bisphosphate, a key regulator of the glycolytic enzyme phosphofructokinase-1); Homo sapiens [Klarer 2014]
- physiological function (enzyme acts as an endogenous glucokinase activator. Binding and activation of glucokinase by bifunctional 6-phosphofructo-2-kinase/fructose-2,6-bisphosphatase in beta-cells is promoted by glucose, resulting in an enhancement of insulin secretion at stimulatory glucose concentrations, without affecting basal insulin secretion); Rattus norvegicus [Langer 2010]
- physiological function (enzyme is required to balance glycolytic activity and antioxidant production to maintain cellular redox balance in prostate cancer cells. Depletion of the enzyme inhibits tumor growth in a xenograft model, indicating that it is required under physiologic nutrient levels. Enzyme mRNA expression is greater in metastatic prostate cancer compared with primary tumors); Homo sapiens [Ros 2012]
- physiological function (fructose 2,6-bisphosphate is a positive regulator of the glycolytic enzyme phosphofructokinase); Mus musculus [Wang 2013]
- physiological function (in human cancers, loss of PTEN, stabilization of HIF-1alpha and activation of Ras and AKT converge to increase the activity of a key regulator of glycolysis, 6-phosphofructo-2-kinase(PFKFB3). This enzyme synthesizes fructose 2,6-bisphosphate, which is an activator of 6-phosphofructo-1-kinase, a key step of glycolysis); Homo sapiens [Clem 2013]
- physiological function (is an antagonist of glucokinase inhibition by the competitive glucokinase inhibitor mannoheptulose at increasing glucose concentrations. In combination with chemical activator LY2121260, the enzyme shows additive activation of glucokinase); Rattus norvegicus [Baltrusch 2012]
- physiological function (isozyme PFKFB4 expressed in multiple transformed cells and tumors functions to synthesize fructose 2,6-bisphosphate, PFKFB4 is required for cancer cell survival during the metabolic response to hypoxia, presumably to enable glycolytic production of ATP when the electron transport chain is not fully operational. Isozyme PFKFB4 is overexpressed in human cancers, induced by hypoxia and required for survival and growth of several cancer cell lines); Homo sapiens [Chesney 2014]
- physiological function (knockdown of isoform PFKFB3/iPFK2 in N-43/5 neurons causes a decrease in rates of glycolysis, which is accompanied by increased AMP-activated protein kinase phosphorylation, increased agouti-related protein mRNA levels and decreased cocaine-amphetamine-related transcript mRNA levels. Overexpression of PFKFB3/iPFK2 in N-43/5 neurons causes an increase in glycolysis, which is accompanied by decreased AMP-activated protein kinase phosphorylation and decreased agouti-related protein mRNA levels and increased cocaine-amphetamine-related transcript mRNA levels); Mus musculus [Li 2012]
- physiological function (possible role of different isozyme PFKFB4 splice variants in cell-specific and/or tissue-specific regulation of glycolysis, role of PFKFB proteins in the control of cancer metabolism. PFKFB4 may be important for cancer cell survival, PFKFB4 plays an essential role in the survival of glioma stem-like cells and of prostate cancer cells. PFKFB4 is known to be a component of the HIF-mediated response to hypoxia, hypoxic induction of PFKFB4 is mediated by a hypoxia response element (HRE) in the promoter region of the PFKFB4 gene); Homo sapiens [Ros 2013]
- physiological function (role for PFKFB3/iPFK2 in regulating glycolysis in hypothalamic neurons, in the context of neuronal glucose sensing and neuropeptide expression. PFKFB3/iPFK2 responds to re-feeding, which in turn stimulates hypothalamic glycolysis and decreases hypothalamic AMPK phosphorylation and alters neuropeptide expression in a pattern that is associated with suppression of food intake); Mus musculus [Li 2013]
- physiological function (role for phosphofructo 2-kinase/fructose 2,6-bisphosphate (PFK2/FBPase2) as a cytoplasmic binding partner of glucokinase and glucagon-induced uptake of glucokinase to the nucleus); Rattus norvegicus [Cullen 2014]
- physiological function (role of PFKFB proteins in the control of cancer metabolism); Homo sapiens [Ros 2013]
- physiological function (role of PFKFB proteins in the control of cancer metabolism. Liver, muscle and fetal isoform variants of PFKFB1 (L-PFK2, M-PFK2 and F-PFK2 respectively) are transcribed from the same gene, but only L-PFK2 contains a serine residue in position 32 of its C-terminal regulatory domain. This is consistent with its specific physiological role as liver cells need to modulate Fru-2,6-P2 levels to facilitate the production of glucose to fulfill the metabolic demand of other tissues. Response to glucagon, cyclic AMP-dependent protein kinase (PKA) phosphorylates Ser32 in the liver isoform of PFKFB1, leads to inactivation of its PFK-2 activity while activating its FBPase-2 function. This decreases glycolytic flux while increasing gluconeogenesis in liver cells While phosphorylation of L-PFK2 results in a decrease in its kinase activity, phosphorylation of H-PFK2 results in an increase in this activity); Homo sapiens [Ros 2013]
- physiological function (role of PFKFB proteins in the control of cancer metabolism. PFKFB3 is known to be a component of the HIF-mediated response to hypoxia. PFKFB3 is a hypoxia-inducible gene that is stimulated through the interaction of HIF-1alpha with a consensus HRE within its promoter region); Homo sapiens [Ros 2013]
- physiological function (spermatogenesis, both PFK-2 isozymes have specific roles in testis metabolism and physiology, PFK-2 isozyme expression switches from the ubiquitous form, required during proliferative phases, to the testicular form, which is the germ cell-specific one); Rattus norvegicus [Gomez 2009]
- physiological function (the PFK2 domain of PFK2/FBPase2 regulates glycolysis to maintain the pyruvate pool for lactate synthesis); Mus musculus [Mehrotra 2013]
- physiological function (the enzyme is involved in the regulation of glycolysis, it catalyzes the synthesis and the degradation of beta-D-fructose 2,6-bisphosphate, the most potent allosteric activator of phosphofructokinase 1 (Pfk1), a key glycolytic enzyme. By producing fructose 2,6-bisphosphate, Pfkfb enzymes allow glycolysis to proceed, while by degrading fructose 2,6-bisphosphate they block glycolysis. As major regulators of glycolysis, Pfkfb enzymes are involved in cancer: tumor cells have a higher glycolytic rate compared to normal cells, even in the presence of adequate oxygen levels (Warburg effect) and several cancer cell lines express elevated levels of Pfkfb enzymes); Xenopus laevis [Pegoraro 2013]
- physiological function (the putative autophagy stimulator, isozyme PFKFB4, drives flux through pentose phosphate pathway. PFKFB4 suppresses oxidative stress and p62 accumulation, without which autophagy is stimulated likely as a reactive oxygen species detoxification response. Genes whose loss enhanced p62 elimination are putative negative regulators of autophagy and the bi-functional enzyme PFKFB4 highly inhibits p62 elimination. PFKFB4 is an autophagy regulator. PFKFB4 suppresses autophagy and p62 accumulation by mitigating reactive oxygen species); Homo sapiens [Strohecker 2015]
- physiological function (tumor suppressor p53 regulates the expression of PFKFB4 and p53-deficient cancer cells are highly dependent on the function of the enzyme. Depletion of PFKFB4 from p53-deficient cancer cells increases levels of fructose-2,6-bisphosphate, leading to increased glycolytic activity but decreased routing of metabolites through the oxidative arm of the pentose-phosphate pathway. PFKFB4 is also required to support the synthesis and regeneration of nicotinamide adenine dinucleotide phosphate (NADPH) in p53-deficient cancer cells. Depletion of PFKFB4-attenuates cellular biosynthetic activity and results in the accumulation of reactive oxygen species and cell death in the absence of p53. Silencing of PFKFB4-induces apoptosis in p53-deficient cancer cells in vivo and interferes with tumor growth); Homo sapiens [Ros 2017]
- physiological function both a PFKFB3 inhibitor or PFKFB3 silencing by siRNA suppress the basal and the H2O2-induced autophagy concomitantly with the inhibition of AMPK activity. Overexpression of wild-type PFKFB3 promotes H2O2-induced autophagy, but mutant K472/473A, which lost nuclear localizing property, inhibits the autophagic process. The K472/473A mutant stimulates more lactate production, and decreases the activity of AMPK compared to the wild-type; Homo sapiens [Yan 2017]
- physiological function overexpression of microRNA miR-26b represses PFKFB3 mRNA and protein levels followed by modulation of the expression of glycolytic components such as LDHA, GLUT-1 and markers of invasion and cell cycle such as MMP-9, MMP-2, cyclin D1 and p27. The binding site for miR-26b is predicted in the 3'-untranslated region of the PFKFB3 gene; Homo sapiens [Du 2015]
- physiological function Transforming growth factor TGFbeta1 induces isoform PFKFB3 expression and stimulates glycolysis in Panc1 cells. siRNA silencing of PFKFB3 prevents the stimulation of glycolysis and in vitro invasion ability of Panc1 cells by TGFbeta1. PFKFB3 silencing suppresses the TGFbeta1-mediated induction of the Snail protein; Homo sapiens [Yalcin 2017]

References:
[Francois 1988] Francois, J.; Van Schaftingen, E.; Hers, H.G. Characterization of phosphofructokinase 2 and of enzymes involved in the degradation of fructose 2,6-bisphosphate in yeast (1988), Eur. J. Biochem., 171, 599-608.
[Van Schaftingen 1986] Van Schaftingen, E.; Hers, H.G. Purification and properties of phosphofructokinase 2/fructose 2,6-bisphosphatase from chicken liver and from pigeon muscle (1986), Eur. J. Biochem., 159, 359-365.
[Sakakibara 1997b] Sakakibara, R.; Kato, M.; Okamura, N.; Nakagawa, T.; Komada, Y.; Tominaga, N.; Shimojo, M.; Fukasawa, M. Characterization of a human placental fructose-6-phosphate,2-kinase fructose-2,6-bisphosphatase (1997), J. Biochem., 122, 122-128.
[Van Schaftingen 1981a] Van Schaftingen, E.; Hers, H.G. Phosphofructokinase 2: the enzyme that forms fructose 2,6-bisphosphate from fructose 6-phosphate and ATP (1981), Biochem. Biophys. Res. Commun., 101, 1078-1084.
[Sakakibara 1984] Sakakibara, R.; Kitajima, S.; Uyeda, K. Differences in kinetic properties of phospho and dephospho forms of fructose-6-phosphate, 2-kinase and fructose 2,6-bisphosphatase (1984), J. Biol. Chem., 259, 41-46.
[Martín-Sanz 1992] Martín-Sanz, P.; Cascales, M.; Boscá, L. Characterization of 6-phosphofructo-2-kinase from foetal-rat liver (1992), Biochem. J., 281, 457-463.
[Kitamura 1989] Kitamura, K.; Uyeda, K.; Kangawa, K.; Matsuo, H. Purification and characterization of rat skeletal muscle fructose-6-phosphate,2-kinase:fructose-2,6-bisphosphatase (1989), J. Biol. Chem., 264, 9799-9806.
[Kountz 1985] Kountz, P.D.; El-Maghrabi, M.R.; Pilkis, S.J. Isolation and characterization of 6-phosphofructo-2-kinase/fructose-2,6-bisphosphatase from bovine liver (1985), Arch. Biochem. Biophys., 238, 531-543.
[Rider 1992] Rider, M.H.; Vandamme, J.; Lebeau, E.; Vertommen, D.; Vidal, H.; Rousseau, G.G.; Vanderkerkhove, J.; Hue, L. The two forms of bovine heart 6-phosphofructo-2-kinase/fructose-2,6-bisphosphatase result from alternative splicing (1992), Biochem. J., 285, 405-411.
[Kitamura 1988] Kitamura, K.; Uyeda, K. Purification and characterization of myocardial fructose-6-phosphate,2-kinase and fructose-2,6-bisphosphatase [published erratum appears in J Biol Chem 1989 Jan 25;264(3):1901] (1988), J. Biol. Chem., 263, 9027-9033.
[Ventura 1992] Ventura, F.; Rosa, J.L.; Ambrosio, S.; Pilkis, S.J.; Bartrons, R. Bovine brain 6-phosphofructo-2-kinase/fructose-2,6-bisphosphatase. Evidence for a neural-specific isozyme (1992), J. Biol. Chem., 267, 17939-17943.
[Lange 1993] Lange, A.J.; Li, L.; Vargas, A.M.; Pilkis, S.J. Expression of human liver 6-phosphofructo-2-kinase/fructose-2,6-bisphosphatase in Escherichia coli. Role of N-2 proline in degradation of the protein (1993), J. Biol. Chem., 268, 8078-8084.
[García de Frutos 1994] García de Frutos, P.; Baanante, I.V. 6-Phosphofructo 2-kinase/fructose 2,6-bisphosphatase in liver of the teleost Sparus aurata (1994), Arch. Biochem. Biophys., 308, 461-468.
[Bedri 1989] Bedri, A.; Kretschmer, M.; Schellenberger, W.; Hofmann, E. Kinetics of 6-phosphofructo-2-kinase from Saccharomyces cerevisiae: inhibition of the enzyme by ATP (1989), Biomed. Biochim. Acta, 48, 403-411.
[Larondelle 1986] Larondelle, Y.; Mertens, E.; Van Schaftingen, E.; Hers, H.G. Purification and properties of spinach leaf phosphofructokinase 2/fructose 2,6-bisphosphatase [published erratum appears in Eur J Biochem 1987 Feb 2;162(3):699] (1986), Eur. J. Biochem., 161, 351-357.
[Rider 1987b] Rider, M.H.; Hue, L. Bifunctionality of muscle and heart 6-phosphofructo-2-kinase: skeletal muscle 6-phosphofructo-2-kinase catalyses fructose 2,6-bisphosphate hydrolysis whereas heart 6-phophofructo-2-kinase contains little fructose-2,6-bisphphophatase (1987), Biochem. Soc. Trans., 15, 379-380.
[Markham 2002] Markham, J.E.; Kruger, N.J. Kinetic properties of bifunctional 6-phosphofructo-2-kinase/fructose-2,6-bisphosphatase from spinach leaves (2002), Eur. J. Biochem., 269, 1267-1277.
[Manes 2005] Manes, N.P.; El-Maghrabi, M.R. The kinase activity of human brain 6-phosphofructo-2-kinase/fructose-2,6-bisphosphatase is regulated via inhibition by phosphoenolpyruvate (2005), Arch. Biochem. Biophys., 438, 125-136.
[Chevalier 2005] Chevalier, N.; Bertrand, L.; Rider, M.H.; Opperdoes, F.R.; Rigden, D.J.; Michels, P.A. 6-Phosphofructo-2-kinase and fructose-2,6-bisphosphatase in Trypanosomatidae. Molecular characterization, database searches, modelling studies and evolutionary analysis (2005), FEBS J., 272, 3542-3560.
[Clem 2008] Clem, B.; Telang, S.; Clem, A.; Yalcin, A.; Meier, J.; Simmons, A.; Rasku, M.A.; Arumugam, S.; Dean, W.L.; Eaton, J.; Lane, A.; Trent, J.O.; Chesney, J. Small-molecule inhibition of 6-phosphofructo-2-kinase activity suppresses glycolytic flux and tumor growth (2008), Mol. Cancer Ther., 7, 110-120.
[Gomez 2009] Gomez, M.; Navarro-Sabate, A.; Manzano, A.; Duran, J.; Obach, M.; Bartrons, R. Switches in 6-phosphofructo-2-kinase isoenzyme expression during rat sperm maturation (2009), Biochem. Biophys. Res. Commun., 387, 330-335.
[Yalcin 2009] Yalcin, A.; Clem, B.F.; Simmons, A.; Lane, A.; Nelson, K.; Clem, A.L.; Brock, E.; Siow, D.; Wattenberg, B.; Telang, S.; Chesney, J. Nuclear targeting of 6-phosphofructo-2-kinase (PFKFB3) increases proliferation via cyclin-dependent kinases (2009), J. Biol. Chem., 284, 24223-24232.
[Langer 2010] Langer, S.; Kaminski, M.T.; Lenzen, S.; Baltrusch, S. Endogenous activation of glucokinase by 6-phosphofructo-2-kinase/fructose-2,6-bisphosphatase is glucose dependent (2010), Mol. Endocrinol., 24, 1988-1997.
[Baltrusch 2012] Baltrusch, S.; Schmitt, H.; Brix, A.; Langer, S.; Lenzen, S. Additive activation of glucokinase by the bifunctional enzyme 6-phosphofructo-2-kinase/fructose-2,6-bisphosphatase and the chemical activator LY2121260 (2012), Biochem. Pharmacol., 83, 1300-1306.
[Ros 2012] Ros, S.; Santos, C.R.; Moco, S.; Baenke, F.; Kelly, G.; Howell, M.; Zamboni, N.; Schulze, A. Functional metabolic screen identifies 6-phosphofructo-2-kinase/fructose-2,6-biphosphatase 4 as an important regulator of prostate cancer cell survival (2012), Cancer Discov., 2, 328-343.
[Li 2012] Li, H.; Guo, X.; Xu, H.; Woo, S.; Halim, V.; Morgan, C.; Wu, C. A role for inducible 6-phosphofructo-2-kinase in the control of neuronal glycolysis (2012), J. Nutr. Biochem., 24, :1153-1158.
[Brooke 2014] Brooke, D.G.; van Dam, E.M.; Watts, C.K.; Khoury, A.; Dziadek, M.A.; Brooks, H.; Graham, L.J.; Flanagan, J.U.; Denny, W.A. Targeting the Warburg Effect in cancer; relationships for 2-arylpyridazinones as inhibitors of the key glycolytic enzyme 6-phosphofructo-2-kinase/2,6-bisphosphatase 3 (PFKFB3) (2014), Bioorg. Med. Chem., 22, 1029-1039.
[Pegoraro 2013] Pegoraro, C.; Maczkowiak, F.; Monsoro-Burq, A.H. Pfkfb (6-phosphofructo-2-kinase/fructose-2,6-bisphosphatase) isoforms display a tissue-specific and dynamic expression during Xenopus laevis development (2013), Gene Expr. Patterns, 13, 203-211.
[Novellasdemunt 2013] Novellasdemunt, L.; Tato, I.; Navarro-Sabate, A.; Ruiz-Meana, M.; Mendez-Lucas, A.; Perales, J.C.; Garcia-Dorado, D.; Ventura, F.; Bartrons, R.; Rosa, J.L. Akt-dependent activation of the heart 6-phosphofructo-2-kinase/fructose-2,6-bisphosphatase (PFKFB2) isoenzyme by amino acids (2013), J. Biol. Chem., 288, 10640-10651.
[Chesney 2014] Chesney, J.; Clark, J.; Klarer, A.C.; Imbert-Fernandez, Y.; Lane, A.N.; Telang, S. Fructose-2,6-bisphosphate synthesis by 6-phosphofructo-2-kinase/fructose-2,6-bisphosphatase 4 (PFKFB4) is required for the glycolytic response to hypoxia and tumor growth (2014), Oncotarget, 5, 6670-6686.
[Cullen 2014] Cullen, K.S.; Al-Oanzi, Z.H.; OHarte, F.P.; Agius, L.; Arden, C. Glucagon induces translocation of glucokinase from the cytoplasm to the nucleus of hepatocytes by transfer between 6-phosphofructo 2-kinase/fructose 2,6-bisphosphatase-2 and the glucokinase regulatory protein (2014), Biochim. Biophys. Acta, 1843, 1123-1134.
[Ros 2013] Ros, S.; Schulze, A. Balancing glycolytic flux: the role of 6-phosphofructo-2-kinase/fructose 2,6-bisphosphatases in cancer metabolism (2013), Cancer Metab., 1, 8.
[Klarer 2014] Klarer, A.C.; ONeal, J.; Imbert-Fernandez, Y.; Clem, A.; Ellis, S.R.; Clark, J.; Clem, B.; Chesney, J.; Telang, S. Inhibition of 6-phosphofructo-2-kinase (PFKFB3) induces autophagy as a survival mechanism (2014), Cancer Metab., 2, 2.
[Yalcin 2014] Yalcin, A.; Clem, B.F.; Imbert-Fernandez, Y.; Ozcan, S.C.; Peker, S.; ONeal, J.; Klarer, A.C.; Clem, A.L.; Telang, S.; Chesney, J. 6-Phosphofructo-2-kinase (PFKFB3) promotes cell cycle progression and suppresses apoptosis via Cdk1-mediated phosphorylation of p27 (2014), Cell Death Dis., 5, e1337.
[Li 2013] Li, H.; Guo, X.; Xu, H.; Woo, S.; Halim, V.; Morgan, C.; Wu, C. A role for inducible 6-phosphofructo-2-kinase in the control of neuronal glycolysis (2013), J. Nutr. Biochem., 24, 1153-1158.
[Clem 2013] Clem, B.F.; ONeal, J.; Tapolsky, G.; Clem, A.L.; Imbert-Fernandez, Y.; Kerr, D.A.; Klarer, A.C.; Redman, R.; Miller, D.M.; Trent, J.O.; Telang, S.; Chesney, J. Targeting 6-phosphofructo-2-kinase (PFKFB3) as a therapeutic strategy against cancer (2013), Mol. Cancer Ther., 12, 1461-1470.
[Mehrotra 2013] Mehrotra, A.; Trigun, S.K. Moderate grade hyperammonemia activates lactate dehydrogenase-4 and 6-phosphofructo-2-kinase to support increased lactate turnover in the brain slices (2013), Mol. Cell. Biochem., 381, 157-161.
[Strohecker 2015] Strohecker, A.M.; Joshi, S.; Possemato, R.; Abraham, R.T.; Sabatini, D.M.; White, E. Identification of 6-phosphofructo-2-kinase/fructose-2,6-bisphosphatase as a novel autophagy regulator by high content shRNA screening (2015), Oncogene, 34, 5662-5676.
[Wang 2013] Wang, J.; Xu, J.; Wang, Q.; Brainard, R.E.; Watson, L.J.; Jones, S.P.; Epstein, P.N. Reduced cardiac fructose 2,6 bisphosphate increases hypertrophy and decreases glycolysis following aortic constriction (2013), PLoS ONE, 8, e53951.
[Minchenko 2013] Minchenko, D.; Lypova, N.; Harmash, Y.; Kulinich, A.; Marunych, R.; Karbovskyi, L.; Minchenko, O. Expression of genes encoded 6-phosphofructo-2-kinase/fructose-2,6-bisphosphatase and 6-phosphofructo-1-kinase in U87 glioma cells with ERN1 loss of function: hypoxic regulation (2013), Res. J. Pharm. Biol. Chem. Sci., 4, 28-42.
[Yalcin 2017] Yalcin, A.; Solakoglu, T.H.; Ozcan, S.C.; Guzel, S.; Peker, S.; Celikler, S.; Balaban, B.D.; Sevinc, E.; Gurpinar, Y.; Chesney, J.A. 6-phosphofructo-2-kinase/fructose 2,6-bisphosphatase-3 is required for transforming growth factor beta1-enhanced invasion of Panc1 cells invitro (2017), Biochem. Biophys. Res. Commun., 484, 687-693 .
[Ros 2017] Ros, S.; Floeter, J.; Kaymak, I.; Da Costa, C.; Houddane, A.; Dubuis, S.; Griffiths, B.; Mitter, R.; Walz, S.; Blake, S.; Behrens, A.; Brindle, K.M.; Zamboni, N.; Rider, M.H.; Schulze, A. 6-Phosphofructo-2-kinase/fructose-2,6-biphosphatase 4 is essential for p53-null cancer cells (2017), Oncogene, 36, 3287-3299 .
[Du 2015] Du, J.Y.; Wang, L.F.; Wang, Q.; Yu, L.D. miR-26b inhibits proliferation, migration, invasion and apoptosis induction via the downregulation of 6-phosphofructo-2-kinase/fructose-2,6-bisphosphatase-3 driven glycolysis in osteosarcoma cells (2015), Oncol. Rep., 33, 1890-1898 .
[Yan 2017] Yan, S.; Wei, X.; Xu, S.; Sun, H.; Wang, W.; Liu, L.; Jiang, X.; Zhang, Y.; Che, Y. 6-Phosphofructo-2-kinase/fructose-2,6-bisphosphatase isoform 3 spatially mediates autophagy through the AMPK signaling pathway (2017), Oncotarget, 8, 80909-80922 .
[Langer 2019] Langer, S.; Hofmeister-Brix, A.; Waterstradt, R.; Baltrusch, S. 6-Phosphofructo-2-kinase/fructose-2,6-bisphosphatase and small chemical activators affect enzyme activity of activating glucokinase mutants by distinct mechanisms (2019), Biochem. Pharmacol., 168, 149-161 .
[Yang 2019] Yang, H.; Shu, Z.; Jiang, Y.; Mao, W.; Pang, L.; Redwood, A.; Jeter-Jones, S.L.; Jennings, N.B.; Ornelas, A.; Zhou, J.; Rodriguez-Aguayo, C.; Bartholomeusz, G.; Iles, L.R.; Zacharias, N.M.; Millward, S.W.; Lopez-Berestein, G.; Le, X.F.; Ahmed, A.A.; Piwnica-Worms, H.; Sood, A.K.; Bast, R.C.; Lu, Z. 6-Phosphofructo-2-kinase/fructose-2,6-biphosphatase-2 regulates TP53-dependent paclitaxel sensitivity in ovarian and breast cancers (2019), Clin. Cancer Res., 25, 5702-5716 .
[Sellem 2019] Sellem, C.H.; Humbert, A.; Sainsard-Chanet, A. Mutations in the phosphatase domain of the 6-phosphofructo-2-kinase/fructose 2,6-bisphosphatase result in the transcriptional activation of the alternative oxidase and gluconeogenic pathways in Podospora anserina (2019), Fungal Genet. Biol., 130, 1-10 .
[Lypova 2019] Lypova, N.; Telang, S.; Chesney, J.; Imbert-Fernandez, Y. Increased 6-phosphofructo-2-kinase/fructose-2,6-bisphosphatase-3 activity in response to EGFR signaling contributes to non-small cell lung cancer cell survival (2019), J. Biol. Chem., 294, 10530-10543 .
[Yi 2019] Yi, M.; Ban, Y.; Tan, Y.; Xiong, W.; Li, G.; Xiang, B. 6-Phosphofructo-2-kinase/fructose-2,6-biphosphatase 3 and 4 A pair of valves for fine-tuning of glucose metabolism in human cancer (2019), Mol. Metab., 20, 1-13 .